Various possible mechanisms of Ca2+-ITPR-mediated control of autophagy
ITPRs/inositol 1,4,5-trisphosphate receptors in autophagy: From enemy to ally. Jean-Paul Decuypere, et al. Autophagy. 2015 Oct;11(10):1944-1948. PMC4824608, F1

The various possible mechanisms of Ca2+-ITPR-mediated control of autophagy. Constitutive ITPR-mediated Ca2+ release into mitochondria inhibits a proximal step in the autophagy pathway by fueling mitochondrial energetics and ATP production and limiting AMPK activity. The ER Ca2+-leak channel TMBIM6 can impede ATP production by lowering the steady-state ER Ca2+ concentration and thus reduce the amount of Ca2+ available for transfer into the mitochondria. ITPRs can also function as scaffolding molecules, thereby suppressing autophagy independently of their Ca2+-release activity by promoting the interaction of BCL2 with BECN1 and thus preventing the formation of the active class III phosphatidylinositol 3-kinase (PtdIns3K) complex. ITPR-mediated Ca2+ release can also be enhanced by BECN1 and TMBIM6 and dampened by TGM2, thereby influencing omegasome formation (possibly through PtdIns3K activation) and autophagosome maturation/trafficking. ITPR-mediated Ca2+ release can also influence the lysosomal Ca2+ concentration and lysosomal Ca2+ release through TPCNs, likely influencing lysosomal fusion events, or through MCOLN1, influencing autophagic and lysosomal gene transcription through a pathway involving PPP3/calcineurin and TFEB. TPCNs reciprocally also influence ITPRs via a Ca2+-induced Ca2+-release mechanism. Autophagosome synthesis, maturation and fusion are also affected by Ca2+-mobilizing agents such as thapsigargin (that inhibits the ER Ca2+ pump ATP2A) and Ca2+ ionophores that increase the cytosolic Ca2+ concentration ([Ca2+]cyt). IP3 production and the subsequent IP3-mediated Ca2+ release can also be regulated by a feedback loop involving calpain activation by L-type Ca2+ channel-mediated Ca2+ entry or the activation of P2RY (purinergic receptor, G-protein coupled). The black circles represent Ca2+ ions, with thick black arrows indicating the direction of the Ca2+ fluxes. Green arrows indicate stimulatory effects, red lines inhibitory ones.

Candidate Homo sapiens genes, from OCR of the figure and alias matching: TGM2, HSPA9, BCL2, MTOR, MCOLN1, ULK1, ULK2, TFEB
